C1QBP function as a ligand in cancer cell signaling pathway
Molecular biomarkers involved in the progression of gallbladder inflammatory lesions to invasive cancer: A proteomic approach. Neetu Rawal, et al. Biomol Biomed. 2025 Jan 1;25(1). PMC11647257, SF4

C1QBP function as a ligand in cancer cell signaling pathway. C1QBP binds to αvβ3 integrin and recruits IκB kinase, which phosphorylates IκB, leading to the translocation of NF-κB into the nucleus. This promotes the expression of metalloproteinases, resulting in extracellular matrix (ECM) degradation and cancer cell invasion. C1QBP also phosphorylates receptor tyrosine kinases, activating the mTOR and MEK/ERK pathways. ERK facilitates the translocation of C1QBP to the nucleus, where it binds to PKC, activating PKC-dependent signaling, which is crucial for metastasis and the inhibition of apoptosis. In mitochondria, C1QBP enhances mitochondrial fusion, metabolism, and quality control, promoting tumor progression, therapeutic resistance, and serving as a diagnostic marker. In immune cells, C1QBP increases oxidative phosphorylation, fatty acid metabolism, and endoplasmic reticulum expansion. These processes contribute to T cell differentiation, adaptation to the tumor microenvironment (TME), dendritic cell maturation, T cell infiltration, and antitumor mechanisms. Targeting C1QBP through CAR T cell therapy is a promising approach for cancer treatment. Additionally, nanoparticle drugs such as CGKRK and C1QBP-binding peptide inhibitors are potential therapeutic targets. C1QBP: Complement C1q-binding protein
